iBWG_1329: Phenylalanine Metabolism
Organism: Escherichia coli BW2952
1 reaction and 5 genes.

- Hydrogen + O2 + Phenylacetyl-CoA -> 1,2-Dihydroxy-1,2-dihydrophenylacetyl-CoA in the cytosol. Phenylacetyl-CoA oxygenase/reductase, encoded by BWG_RS06755 and BWG_RS06765 and BWG_RS06750 and BWG_RS06760 and BWG_RS06745.

Genes: BWG_RS06755, BWG_RS06765, BWG_RS06750, BWG_RS06760, BWG_RS06745